Regulon: NrdR regulon
Species: Streptococcus gordonii str. Challis substr. CH1
Database: RegPrecise 3
Biological process: Deoxyribonucleotide biosynthesis
Effector: Deoxyribonucleotides
Regulator family: NrdR
Regulator locus tag: SGO_0508
Regulog: NrdR - Streptococcaceae
Regulator type: Transcription factor
Regulation mode: repressor
Size: 8 genes in 2 operons
Method: comparative genomics reconstruction; positions are relative to the first gene's start codon

Regulated operons:
Operon ndrH-nrdE-nrdF
  Sites: ACACCATATCTTGTAT at -132 (score 5); ACACAATATTTAGTCT at -90 (score 4.6)
  ndrH (SGO_1557): Glutaredoxin-like protein NrdH
  nrdE (SGO_1558): Ribonucleotide reductase of class Ib (aerobic), alpha subunit (EC 1.17.4.1)
  nrdF (SGO_1559): Ribonucleotide reductase of class Ib (aerobic), beta subunit (EC 1.17.4.1)
Operon nrdD-SDEG_2077-SAG2083-SAG2083-nrdG
  Sites: TATCAATATCTTGTGT at -106 (score 5); ACACAAGATATTGATT at -65 (score 5.6)
  nrdD (SGO_2033): Ribonucleotide reductase of class III (anaerobic), large subunit (EC 1.17.4.2)
  SDEG_2077 (SGO_2032): Conserved hypothetical protein
  SAG2083 (SGO_2031): Predicted acetyltransferase (EC 2.3.1.-)
  SAG2083 (SGO_2030): Predicted acetyltransferase (EC 2.3.1.-)
  nrdG (SGO_2029): Ribonucleotide reductase of class III (anaerobic), activating protein (EC 1.97.1.4)
